L-histidine degradation into L-glutamate in Salmonella schwarzengrund (strain CVM19633)

Class: Amino-acid degradation

Sub-pathway: N-formimidoyl-L-glutamate from L-histidine
Step 1 of 3: Histidine ammonia-lyase, gene hutH (SeSA_A0941), UniProt B4TQT6, EC 4.3.1.3
  L-histidine = trans-urocanate + NH4(+) [RHEA:21232]
  Location: Cytoplasm
  Evidence for the pathway: by sequence model
Step 2 of 3: Urocanate hydratase, gene hutU (SeSA_A0940), UniProt B4TQT5, EC 4.2.1.49
  4-imidazolone-5-propanoate = trans-urocanate + H2O [RHEA:13101]
  Cofactors: NAD(+)
  Location: Cytoplasm
  Function: Catalyzes the conversion of urocanate to 4-imidazolone-5-propionate.
  Evidence for the pathway: by sequence model
Step 3 of 3: Imidazolonepropionase, gene hutI (SeSA_A0937), UniProt B4TQT2, EC 3.5.2.7
  4-imidazolone-5-propanoate + H2O = N-formimidoyl-L-glutamate [RHEA:23660]
  Cofactors: Zn(2+), Fe(3+)
  Location: Cytoplasm
  Evidence for the pathway: by sequence model

Sub-pathway: L-glutamate from N-formimidoyl-L-glutamate (hydrolase route)
Step 1 of 1: Formimidoylglutamase, gene hutG (SeSA_A0938), UniProt B4TQT3, EC 3.5.3.8
  N-formimidoyl-L-glutamate + H2O = formamide + L-glutamate [RHEA:22492]
  Cofactors: Mn(2+)
  Evidence for the pathway: by sequence model
